Automatic matches of the figure's words to Homo sapiens gene names (unchecked): NPR1, CUL3, NPR3

Caption: Signaling pathways involved in plant stress responses induced by pathogens and rhizobacteria. External signals, including reactive oxygen species (ROS), nitric oxide (NO), and calcium (Ca2+) fluctuations, activate hormonal signaling pathways and MAPKs, which regulate gene expression to enhance defense mechanisms and stress adaptation
Paper: The Role of Plant Growth-Promoting Bacteria in Soil Restoration: A Strategy to Promote Agricultural Sustainability. Mario Maciel-Rodríguez, et al. Microorganisms. 2025 Aug;13(8). PMC12388772, F7
Pathway figure: Signaling pathways involved in plant stress responses induced by pathogens and rhizobacteria
